Type: protein
Organism: Homo sapiens

Curated causal relations that act on it:
1. TNF (Tumor necrosis factor) up-regulates [this protein] (indirect).
  Evidence (PMID 10485710; Homo sapiens): Tnf activates phosphatidylinositol-3-oh kinase (pi(3)k)
2. ERBB3 (Receptor tyrosine-protein kinase erbB-3) up-regulates [this protein] by binding.
  Evidence (PMID 16729043; Homo sapiens): Pi3k is the sole binding partner to six tyrosines of erbb3 and one in erbb4.
3. ERBB4 (Receptor tyrosine-protein kinase erbB-4) up-regulates [this protein] by binding.
  Evidence (PMID 16729043; Homo sapiens): Pi3k is the sole binding partner to six tyrosines of erbb3 and one in erbb4.
4. HRAS (GTPase HRas) up-regulates [this protein] by binding.
  Evidence (PMID 21779497; Homo sapiens): Grb2 binds and activates sos, which then activates ras, and this activates p110 independently of p85. it was also described that ras interacts with pi3k in a direct manner. lysine residue 227 is essential for the interaction of ras with pi3k
5. ITGB4 (Integrin beta-4) up-regulates [this protein] by binding.
  Evidence (PMID 9428518; Homo sapiens): Stable expression of alpha6beta4 increased carcinoma invasion in a pi3k-dependent manner, and transient expression of a constitutively active pi3k increased invasion in the absence of alpha6beta4. Ligation of alpha6beta4 stimulated significantly more pi3k activity than ligation of beta1 integrins, establishing specificity among integrins for pi3k activation.
6. KRAS (GTPase KRas) up-regulates [this protein] by binding.
  Evidence (PMID 21779497; Homo sapiens): Grb2 binds and activates sos, which then activates ras, and this activates p110 independently of p85./it was also described that ras interacts with pi3k in a direct manner./lysine residue 227 is essential for the interaction of ras with pi3k
7. PI3K (complex: PIK3R1, PIK3CA) up-regulates the activity of [this protein] by binding.
  Evidence (PMID 14665640; Chlorocebus aethiops): Signal transduction pathways triggered by Tie2 have been extensively examined. Tyr-1101of Tie2 directly associates in a phosphotyrosine (pTyr)-dependent manner with the p85 regulatory subunit of phosphatidylinositol (PI) 3-kinase, which in turn activate PI 3-kinase, leading to cell motility and survival
8. PIK3R1 (Phosphatidylinositol 3-kinase regulatory subunit alpha) up-regulates the activity of [this protein] by binding.
  Evidence (PMID 14665640; Chlorocebus aethiops): Signal transduction pathways triggered by Tie2 have been extensively examined. Tyr-1101of Tie2 directly associates in a phosphotyrosine (pTyr)-dependent manner with the p85 regulatory subunit of phosphatidylinositol (PI) 3-kinase, which in turn activate PI 3-kinase, leading to cell motility and survival
9. 1-[4-[[2-(2-amino-5-pyrimidinyl)-7-methyl-4-(4-morpholinyl)-6-thieno[3,2-d]pyrimidinyl]methyl]-1-piperazinyl]-2-hydroxy-1-propanone (chemical) down-regulates [this protein] by chemical inhibition.
  Evidence (Other; Homo sapiens; Selleck)
10. 3-[2,4-diamino-7-(3-hydroxyphenyl)-6-pteridinyl]phenol (chemical) down-regulates [this protein] by chemical inhibition.
  Evidence (Other; Homo sapiens; Selleck)
11. BKM120 (chemical) down-regulates [this protein] by chemical inhibition.
  Evidence (Other; Homo sapiens; Selleck)
12. CH5132799 (chemical) down-regulates [this protein] by chemical inhibition.
  Evidence (Other; Homo sapiens; Selleck)
13. GSK1059615 (chemical) down-regulates [this protein] by chemical inhibition.
  Evidence (Other; Homo sapiens; Selleck)
14. GSK2126458 (chemical) down-regulates [this protein] by chemical inhibition.
  Evidence (Other; Homo sapiens; Selleck)
15. IC-87114 (chemical) down-regulates [this protein] by chemical inhibition.
  Evidence (Other; Homo sapiens; Selleck)
  Evidence (PMID 21048785; Homo sapiens, melanoma cell): Ic87114 is a selective pi3kinhibitor.
16. PI-103 (chemical) down-regulates [this protein] by chemical inhibition.
  Evidence (Other; Homo sapiens; Selleck)
17. PIK-294 (chemical) down-regulates [this protein] by chemical inhibition.
  Evidence (Other; Homo sapiens; Selleck)
18. PIK-90 (chemical) down-regulates [this protein] by chemical inhibition.
  Evidence (Other; Homo sapiens; Selleck)
19. PKI-402 (chemical) down-regulates [this protein] by chemical inhibition.
  Evidence (Other; Homo sapiens; Selleck)
20. PP121 (chemical) down-regulates [this protein] by chemical inhibition.
  Evidence (Other; Homo sapiens; Selleck)
21. XL765 (chemical) down-regulates [this protein] by chemical inhibition.
  Evidence (Other; Homo sapiens; Selleck)
22. ZSTK-474 (chemical) down-regulates [this protein] by chemical inhibition.
  Evidence (Other; Homo sapiens; Selleck)
23. dactolisib (chemical) down-regulates [this protein] by chemical inhibition.
  Evidence (PMID 21803746; Homo sapiens, melanoma cell; ATP-competitive inhibitor of PI3K and mTOR): While the pi3k inhibitors, ly294002 or wortmannin, in the presence of plx4032 were individually inactive against pprm cell lines (fig. S4), the dual pi3k and mtorc1/2 inhibitor bez235 was highly specific (vs. parental lines) and potent in growth-inhibiting pprm cell lines
24. idelalisib (chemical) down-regulates [this protein] by chemical inhibition.
  Evidence (Other; Homo sapiens; Selleck)
25. pictrelisib (chemical) down-regulates [this protein] by chemical inhibition.
  Evidence (PMID 21876152; Homo sapiens, breast): Currently, several pi3k inhibitors, including gdc0941 (genentech) and bez235 (novartis pharmaceuticals), have entered phase i clinical trials, and in addition, isoform-specific compounds are being developed
26. [this protein] ([this protein]) down-regulates [this protein] by phosphorylation at Ser1039 (NWLAHNVsKDNRQ).
  Evidence (PMID 10064595; Homo sapiens): Autophosphorylation of p110delta phosphoinositide 3-kinase: a new paradigm for the regulation of lipid kinases in vitro and in vivo in vitro autophosphorylation of p110delta completely down-regulates its lipid kinase activity.

Regulated entity: PIK3CD
Identifier: O00329
Protein name: Phosphatidylinositol 4,5-bisphosphate 3-kinase catalytic subunit delta isoform